A biochemical reaction

[Equation]
di-trans,poly-cis-Octaprenyl diphosphate + Isopentenyl diphosphate <=> di-trans,poly-cis-Nonaprenyl diphosphate + Diphosphate

[Compounds]
- Diphosphate (C00013, H4P2O7)
- Isopentenyl diphosphate (C00129, C5H12O7P2)
- di-trans,poly-cis-Octaprenyl diphosphate (C17437, C40H68O7P2)
- di-trans,poly-cis-Nonaprenyl diphosphate (C17438, C45H76O7P2)

[Substrate-product pairs]
- Isopentenyl diphosphate / di-trans,poly-cis-Nonaprenyl diphosphate (RC00279)

Name of this reaction: ditrans,pentacis-octaprenyl-diphosphate:isopentenyl-diphosphate octaprenylcistransferase
KEGG reaction R08752

[Enzymes]
- (EC 2.5.1.-)
